Ligand: GSK-7975A
Type: synthetic organic

Targets:
Orai1 [ORAI1] (channel blocker; pIC50 6.4; human)
Orai2 [ORAI2] (channel blocker, inhibition; pIC50 5.8; human)